# peroxisomal membrane protein 34
KEGG ortholog K28908
Symbol: PEX34

## Pathways
* Peroxisome - yeast (map04149)
